Reaction: 1,5,7-trihydroxy-6,8-dimethoxyanthraquinone (MNXM32371) = 1,7-dihydroxy-5,6,8-trimethoxyanthraquinone (MNXM32401)
Not balanced or not checked.
Compounds:
- 1,5,7-trihydroxy-6,8-dimethoxyanthraquinone (MNXM32371; metacycM:CPD-9630), C16H11O7, charge -1, SMILES COC1=C([O-])C(OC)=C(O)C2=C1C(=O)C1=C(C=CC=C1O)C2=O
- 1,7-dihydroxy-5,6,8-trimethoxyanthraquinone (MNXM32401; metacycM:CPD-9631), C17H13O7, charge -1, SMILES COC1=C([O-])C(OC)=C(OC)C2=C1C(=O)C1=C(C=CC=C1O)C2=O

The same reaction in each source database:
- ModelSEED: 1,5,7-trihydroxy-6,8-dimethoxyanthraquinone = 1,7-dihydroxy-5,6,8-trimethoxyanthraquinone

Names: RXN-9112.c

Source identifiers: ModelSEED rxn28430
MetaNetX MNXR178294
